A mathematical model

23. (IM) STAT5 activation: STAT5 [ThCell] <=> STAT5-P [ThCell]
   modifiers: IL2-IL2R [ThCell] (raises the rate), LANCL2-ABA [ThCell] (raises the rate)
   rate = ThCell * STAT5___LANCL2_2(Vf, STAT5, c1, IL2_IL2R, n1, ka1, c2, LANCL2_BT11, n2, ka, Vr, STAT5_P)
   with Vf = 4.52465, c1 = 3.71748, n1 = 1.16886, ka1 = 7.38902e-07, c2 = 2.96752, n2 = 1.07, ka = 1.41e-07, Vr = 0.1
24. (IM) IRAK1 activation: IRAK1 [ThCell] <=> IRAK1-P [ThCell]
   modifier: IL18-IL18R [ThCell] (raises the rate)
   rate = ThCell * _0_DOWN__1_UP_TF_v2(Vf, IRAK1, c1, IL18_IL18R, n1, ka1, Vr, IRAK1_P)
   with Vf = 1.77444, c1 = 1724.36, n1 = 0.764031, ka1 = 6.67565e-08, Vr = 0.1
25. (IM) STAT3 activation: STAT3 [ThCell] <=> STAT3-P [ThCell]
   modifiers: L-PPARg [ThCell] (lowers the rate), IL21-IL21R [ThCell] (raises the rate), IL23-IL23R [ThCell] (raises the rate), Lactate [Cytosol] (raises the rate), IL6-IL6R [ThCell] (raises the rate), IL22-IL22R [ThCell] (raises the rate), NADPH_tot [Cytosol] (raises the rate)
   rate = ThCell * _1_DOWN__6_UP_TF_v2(Vf, STAT3, ki1, n1, L_PPARg, c1, IL21_IL21R, n2, ka1, c2, IL23_IL23R, n3, ka2, c3, Lactate_Cytosol, n4, ka3, c4, IL6_IL6R, n5, ka4, c5, IL22_IL22R, n6, ka5, c6, NADPH_tot, n7, ka6, Vr, STAT3_P)
   with Vf = 0.000722176, ki1 = 3.09351e-06, n1 = 1.17345, c1 = 60.4147, n2 = 0.758459, ka1 = 1.71856e-06, c2 = 141.503, n3 = 0.771254, ka2 = 9.40051e-12, c3 = 470.372, n4 = 4.36602, ka3 = 3.33041e-06, c4 = 135.787, n5 = 1.49931, ka4 = 9.49816e-07, c5 = 101.776, n6 = 1.08064, ka5 = 9.28214e-06, c6 = 106.695, n7 = 1.34844, ka6 = 7.03519e-06, Vr = 0.1
26. (IM) RORgt activation: RORgt [ThCell] <=> RORgt-ligand [ThCell]
   modifiers: acetylated-FOXP3 [ThCell], STAT3-P [ThCell], TGFb-TGFbR [ThCell]
   rate = ThCell * _1_DOWN__2_UP__TF_v2(Vf, RORgt, ki1, n1, acetylated_FOXP3, n2, c1, STAT3_P, n3, ka1, c2, TGFb_TGFbR, ka2, Vr, RORgt_ligand)
   with Vf = 3.29615e-07, ki1 = 1.64926e-09, n1 = 3.1424, n2 = 1.43967, c1 = 257.509, n3 = 0.884071, ka1 = 9.30387e-07, c2 = 260287, ka2 = 2.88804e-09, Vr = 0.1
27. (IM) PPARg activation: PPARg [ThCell] <=> L-PPARg [ThCell]
   modifier: IFNg-IFNgR [ThCell] (lowers the rate)
   rate = ThCell * _1_DOWN__0_UP_TF_v2(Vf, PPARg, ki1, n1, IFNg_IFNgR, Vr, L_PPARg)
   with Vf = 7.61229e+06, ki1 = 4.4663e-08, n1 = 1.24178, Vr = 0.1
28. (IM) AhR activation: AhR [ThCell] <=> AhR-P [ThCell]
   modifiers: TNFa-TNFaR [ThCell] (raises the rate), IL6-IL6R [ThCell] (raises the rate), FICZ [ThCell] (raises the rate)
   rate = ThCell * _0_DOWN__3_UP_TF_v2(Vf, AhR, c1, TNFa_TNFaR, n1, ka1, c2, IL6_IL6R, n2, ka2, c3, FICZ, n3, ka3, Vr, AhR_P)
   with Vf = 1.17163, c1 = 0.0788843, n1 = 0.858008, ka1 = 1.60766e-08, c2 = 0.000562569, n2 = 0.885623, ka2 = 1.07723e-05, c3 = 38284.3, n3 = 1.19294, ka3 = 4.29011e-08, Vr = 0.1
29. (IM) LANCL2 binding: ABA_pool [ThCell] + enz_LANCL2 [ThCell] <=> LANCL2-ABA [ThCell]
   rate = ThCell * Mass_Action_2_Substrate__reversible(k1, k2, LANCL2_BT11, BT11_pool, enz_LANCL2)
   with k1 = 1e+08, k2 = 230.5
30. (GLY) ALDO_F: F1,6-BP [Cytosol] => 2 G3-P [Cytosol]
   modifier: enz_ALDO [Cytosol] (raises the rate)
   rate = Cytosol * _1_substrate___Irreversible(kcat, enz_ALDO, F1_6_BP, Km)
   with kcat = 19680, Km = 1.3e-05
31. (GLY) PK: PEP [Cytosol] + ADP_S [Cytosol] => Pyruvate [Cytosol] + ATP_P_PK [Cytosol]
   modifiers: enz_PK [Cytosol] (raises the rate), LANCL2-ABA [ThCell]
   rate = Cytosol * PDH___LANCL2_BT11(kcat, enz_PK, PEP, Km, LANCL2_BT11, n1, ka, c1)
   with kcat = 1.13868e+06, Km = 7e-05, n1 = 0.872727, ka = 8.183e-10, c1 = 0.25
32. (FAO) ACAA: Acetoacetyl-CoA [Mitochondria] => Acetyl-CoA [Mitochondria]
   modifier: enz_ACAA [Mitochondria] (raises the rate)
   rate = Mitochondria * _1_substrate___Irreversible(kcat, enz_ACAA, Acetoacetyl_CoA, Km)
   with kcat = 1000, Km = 8e-06
33. (FAO) ACSL: FA [Cytosol] => Acyl-CoA [Cytosol]
   modifier: enz_ACSL [Cytosol] (raises the rate)
   rate = Cytosol * _1_substrate___Irreversible(kcat, enz_ACSL, FA_Cytosol, Km)
   with kcat = 8064, Km = 0.000666
34. (GLY) PFK: F6-P [Cytosol] + ATP_S [Cytosol] => F1,6-BP [Cytosol] + ADP_P_PFK [Cytosol]
   modifier: enz_PFK [Cytosol] (raises the rate)
   rate = Cytosol * _1_substrate___Irreversible(kcat, enz_PFK, F6_P, Km)
   with kcat = 11220.5, Km = 0.000438
35. (GLY) ENO_F: 2-PG [Cytosol] => PEP [Cytosol]
   modifier: enz_ENO1 [Cytosol] (raises the rate)
   rate = Cytosol * _1_substrate___Irreversible(kcat, enz_ENO1, _2_PG, Km)
   with kcat = 27360, Km = 4.3e-05
36. (GLY) GAPDH_F: G3-P [Cytosol] + NAD_S [Cytosol] => 1,3-BPG [Cytosol] + NADH_P_GAPDH [Cytosol]
   modifier: enz_GAPDH [Cytosol] (raises the rate)
   rate = Cytosol * Ping_Pong_Bi_Bi_irreversible(kcat, enz_GAPDH, G3_P, NAD_S_Cytosol, KmB, KmA)
   with kcat = 68760, KmB = 1, KmA = 495
37. (GLY) PGK_F: 1,3-BPG [Cytosol] + ADP_S [Cytosol] => 3-PG [Cytosol] + ATP_P_PGK [Cytosol]
   modifier: enz_PGK [Cytosol] (raises the rate)
   rate = Cytosol * _1_substrate___Irreversible(kcat, enz_PGK, _1_3_BPG, Km)
   with kcat = 307800, Km = 0.0064
38. (GLY) GLUT: Glucose [Extracellular] => Glucose [Cytosol]
   modifier: enz_GLUT [Cytosol] (raises the rate)
   rate = Cytosol * _1_substrate___Irreversible(kcat, enz_GLUT, Glucose_Extracellular, Km)
   with kcat = 543600, Km = 0.002
39. (GLY) PGAM_F: 3-PG [Cytosol] => 2-PG [Cytosol]
   modifier: enz_PGAM [Cytosol] (raises the rate)
   rate = Cytosol * _1_substrate___Irreversible(kcat, enz_PGAM, _3_PG, Km)
   with kcat = 2.268e+06, Km = 0.00038
40. (GLY) GPI_F: G6-P [Cytosol] => F6-P [Cytosol]
   modifier: enz_GPI [Cytosol] (raises the rate)
   rate = Cytosol * _1_substrate___Irreversible(kcat, enz_GPI, G6_P, Km)
   with kcat = 5.076e+06, Km = 0.00165
41. (GLY) HK: Glucose [Cytosol] + ATP_S [Cytosol] => G6-P [Cytosol] + ADP_P_HK [Cytosol]
   modifier: enz_HK [Cytosol] (raises the rate)
   rate = Cytosol * _1_substrate___Irreversible(kcat, enz_HK, Glucose_Cytosol, Km)
   with kcat = 240120, Km = 0.006
42. (GLY) LDHA: Pyruvate [Cytosol] + NADH_S [Cytosol] => Lactate [Cytosol] + NAD_P_LDHA [Cytosol]
   modifier: enz_LDHA [Cytosol] (raises the rate)
   rate = Cytosol * _1_substrate___Irreversible(kcat, enz_LDHA, Pyruvate_Cytosol, Km)
   with kcat = 1.62e+06, Km = 3e-05
43. (FAO) ECH: Trans-enoyl-CoA [Mitochondria] => L-3-Hydroxyacyl-CoA [Mitochondria]
   modifier: enz_ECH [Mitochondria] (raises the rate)
   rate = Mitochondria * _1_substrate___Irreversible(kcat, enz_ECH, Trans_enoyl_CoA, Km)
   with kcat = 138000, Km = 0.0005
44. (FAO) FATP: FA [Extracellular] => FA [Cytosol]
   modifier: enz_SLC27A1 [Cytosol] (raises the rate)
   rate = Cytosol * _1_substrate___Irreversible(kcat, enz_SLC27A1, FA_Extracellular, Km)
   with kcat = 108000, Km = 9.45e-05
45. (FAO) CPT2: Acyl_Carnitine [Mitochondria] => Acyl-CoA [Mitochondria]
   modifier: enz_CPT2 [Intermembrane] (raises the rate)
   rate = Cytosol * _1_substrate___Irreversible(kcat, enz_CPT2, Acyl_Carnitine_Mitochondria, Km)
   with kcat = 1566, Km = 4.31e-05
46. (FAO) HADH: L-3-Hydroxyacyl-CoA [Mitochondria] => Acetoacetyl-CoA [Mitochondria]
   modifier: enz_HADH [Mitochondria] (raises the rate)
   rate = Mitochondria * _1_substrate___Irreversible(kcat, enz_HADH, L_3_Hydroxyacyl_CoA, Km)
   with kcat = 69840, Km = 1.9e-05
47. (FAO) ACAD: Acyl-CoA [Mitochondria] => Trans-enoyl-CoA [Mitochondria]
   modifier: enz_ACAD [Mitochondria] (raises the rate)
   rate = Mitochondria * _1_substrate___Irreversible(kcat, enz_ACAD, Acyl_CoA_Mitochondria, Km)
   with kcat = 7200, Km = 2.8e-06
48. (TCA) MDH2: Malate [Mitochondria] + NAD_S [Mitochondria] => OAA [Mitochondria] + NADH_P_MDH [Mitochondria]
   modifier: enz_MDH2 [Mitochondria] (raises the rate)
   rate = Mitochondria * Ping_Pong_Bi_Bi_irreversible(kcat, enz_MDH2, Malate_Mitochondria, NAD_S_Mitochondria, KmB, KmA)
   with kcat = 2.83738e+11, KmB = 1, KmA = 3530
49. (FAO) CPT1a: Acyl-CoA [Cytosol] => Acyl_Carnitine [Cytosol]
   modifier: enz_CPT1a [Intermembrane] (raises the rate)
   rate = Cytosol * _1_substrate___Irreversible(kcat, enz_CPT1a, Acyl_CoA_Cytosol, Km)
   with kcat = 1566.1, Km = 4.31e-05
50. (TCA) IDH: Isocitrate [Mitochondria] + NAD_S [Mitochondria] => a-KG [Mitochondria] + NADH_P_IDH [Mitochondria]
   modifier: enz_IDH [Mitochondria] (raises the rate)
   rate = Mitochondria * Ping_Pong_Bi_Bi_irreversible(kcat, enz_IDH, Isocitrate, NAD_S_Mitochondria, KmB, KmA)
   with kcat = 1.05336e+11, KmB = 1, KmA = 2200
51. (TCA) FH_F: Fumarate [Mitochondria] => Malate [Mitochondria]
   modifier: enz_FH [Mitochondria] (raises the rate)
   rate = Mitochondria * _1_substrate___Irreversible(kcat, enz_FH, Fumarate, Km)
   with kcat = 1.548e+06, Km = 0.00038
52. (FAO) CACT: Acyl_Carnitine [Cytosol] => Acyl_Carnitine [Mitochondria]
   modifier: enz_CACT [Intermembrane] (raises the rate)
   rate = Cytosol * _1_substrate___Irreversible(kcat, enz_CACT, Acyl_Carnitine_Cytosol, Km)
   with kcat = 10800, Km = 0.0005
53. (PPP) G6PD: G6-P [Cytosol] + NADP_S [Cytosol] => G1,5L6P [Cytosol] + NADPH_P_G6PD [Cytosol]
   modifier: enz_G6PD [Cytosol] (raises the rate)
   rate = Cytosol * _1_substrate___Irreversible(kcat, enz_G6PD, G6_P, Km)
   with kcat = 727200, Km = 4.57e-05
54. (TCA) PDH: Pyruvate [Mitochondria] + NAD_S [Mitochondria] => Acetyl-CoA [Mitochondria] + NADH_P_PDH [Mitochondria]
   modifiers: enz_PDH [Mitochondria] (raises the rate), LANCL2-ABA [ThCell]
   rate = Mitochondria * PDH___LANCL2_BT11(kcat, enz_PDH, Pyruvate_Mitochondria, Km, LANCL2_BT11, n1, ka, c1)
   with kcat = 10800, Km = 3e-05, n1 = 2, ka = 1.38402e-09, c1 = 1.40838
55. (TCA) SDH_F: Succinate [Mitochondria] + FAD_S [Mitochondria] => Fumarate [Mitochondria] + FADH2_P_SDH [Mitochondria]
   modifier: enz_SDH [Mitochondria] (raises the rate)
   rate = Cytosol * _1_substrate___Irreversible(kcat, enz_SDH, Succinate, Km)
   with kcat = 2520, Km = 0.0008
56. (PPP) RPI: Ribulose-5P [Cytosol] => Ribose-5P [Cytosol]
   modifier: enz_RPI [Cytosol] (raises the rate)
   rate = Cytosol * _1_substrate___Irreversible(kcat, enz_RPI, Ribulose_5P, Km)
   with kcat = 248400, Km = 0.00123
57. (TCA) OGDH: a-KG [Mitochondria] + NAD_S [Mitochondria] => Succinyl-CoA [Mitochondria] + NADH_P_OGDH [Mitochondria]
   modifier: enz_OGDH [Cytosol] (raises the rate)
   rate = Cytosol * Ping_Pong_Bi_Bi_irreversible(kcat, enz_OGDH, a_KG_Mitochondria, NAD_S_Mitochondria, KmB, KmA)
   with kcat = 1.08e+11, KmB = 1, KmA = 150
58. (TCA) CS: OAA [Mitochondria] + Acetyl-CoA [Mitochondria] => Citrate [Mitochondria]
   modifier: enz_CS [Mitochondria] (raises the rate)
   rate = Mitochondria * Ping_Pong_Bi_Bi_irreversible(kcat, enz_CS, OAA_Mitochondria, Acetyl_CoA_Mitochondria, KmB, KmA)
   with kcat = 64800, KmB = 1.99998e-05, KmA = 7e-06
59. (TCA) ACO: Citrate [Mitochondria] => Isocitrate [Mitochondria]
   modifier: enz_ACO [Mitochondria] (raises the rate)
   rate = Mitochondria * _1_substrate___Irreversible(kcat, enz_ACO, Citrate_Mitochondria, Km)
   with kcat = 3070.8, Km = 0.00017
60. (GLU) LDHB: Lactate [Cytosol] + NAD_S [Cytosol] => Pyruvate [Cytosol] + NADH_P_LDHB [Cytosol]
   modifier: enz_LDHB [Cytosol] (raises the rate)
   rate = Cytosol * Ping_Pong_Bi_Bi_irreversible(kcat, enz_LDHB, Lactate_Cytosol, NAD_S_Cytosol, KmB, KmA)
   with kcat = 7.79998e+11, KmB = 1, KmA = 55
61. (GLU) G6PC: G6-P [Cytosol] => Glucose [Cytosol]
   modifier: enz_G6PC [Cytosol] (raises the rate)
   rate = Cytosol * _1_substrate___Irreversible(kcat, enz_G6PC, G6_P, Km)
   with kcat = 36000, Km = 0.001288
62. (Mito Transport) MPC_F: Pyruvate [Cytosol] => Pyruvate [Mitochondria]
   modifier: enz_MPC [Cytosol] (raises the rate)
   rate = Cytosol * _1_substrate___Irreversible(kcat, enz_MPC, Pyruvate_Cytosol, Km)
   with kcat = 10000, Km = 5e-05
63. (TCA) SUCL_F: Succinyl-CoA [Mitochondria] + ADP_S [Mitochondria] => Succinate [Mitochondria] + ATP_P_SUCL [Mitochondria]
   modifier: enz_SUCL [Mitochondria] (raises the rate)
   rate = Mitochondria * _1_substrate___Irreversible(kcat, enz_SUCL, Succinyl_CoA, Km)
   with kcat = 723600, Km = 2.21e-05
64. (GLU) PEPCK: OAA [Cytosol] => PEP [Cytosol]
   modifier: enz_PCK1 [Cytosol] (raises the rate)
   rate = Cytosol * _1_substrate___Irreversible(kcat, enz_PCK1, OAA_Cytosol, Km)
   with kcat = 133200, Km = 1.2e-05
65. (PPP) RPE: Ribulose-5P [Cytosol] => X-5P [Cytosol]
   modifier: enz_RPE [Cytosol] (raises the rate)
   rate = Cytosol * _1_substrate___Irreversible(kcat, enz_RPE, Ribulose_5P, Km)
   with kcat = 1.008e+06, Km = 0.0002
66. (PPP) PGD: Gluconate-6P [Cytosol] + NADP_S [Cytosol] => Ribulose-5P [Cytosol] + NADPH_P_PGD [Cytosol]
   modifier: enz_PGD [Cytosol] (raises the rate)
   rate = Cytosol * _1_substrate___Irreversible(kcat, enz_PGD, Gluconate_6P, Km)
   with kcat = 10416.1, Km = 2.6e-05
67. (PPP) PGL: G1,5L6P [Cytosol] => Gluconate-6P [Cytosol]
   modifier: enz_PGL [Cytosol] (raises the rate)
   rate = Cytosol * _1_substrate___Irreversible(kcat, enz_PGL, G1_5L6P, Km)
   with kcat = 51480, Km = 0.00083
68. (PPP) TKT_SHL7P: Ribose-5P [Cytosol] + X-5P [Cytosol] => SHL7P [Cytosol] + G3-P [Cytosol]
   modifier: enz_TKT [Cytosol] (raises the rate)
   rate = Cytosol * Ping_Pong_Bi_Bi_irreversible(kcat, enz_TKT, Ribose_5P, X_5P, KmB, KmA)
   with kcat = 203760, KmB = 2.6e-05, KmA = 2.6e-05
69. (PPP) TKT_F6-P: X-5P [Cytosol] + E-5P [Cytosol] => F6-P [Cytosol] + G3-P [Cytosol]
   modifier: enz_TKT [Cytosol] (raises the rate)
   rate = Cytosol * Ping_Pong_Bi_Bi_irreversible(kcat, enz_TKT, X_5P, E_5P, KmB, KmA)
   with kcat = 610914, KmB = 0.15, KmA = 0.15
70. (GLY) ALDO_R: 2 G3-P [Cytosol] => F1,6-BP [Cytosol]
   modifier: enz_ALDO [Cytosol] (raises the rate)
   rate = Cytosol * _1_substrate___Irreversible(kcat, enz_ALDO, G3_P, Km)
   with kcat = 37020, Km = 7.5e-05
71. (GLY) GAPDH_R: 1,3-BPG [Cytosol] + NADH_S [Cytosol] => G3-P [Cytosol] + NAD_P_GAPDH [Cytosol]
   modifier: enz_GAPDH [Cytosol] (raises the rate)
   rate = Cytosol * _1_substrate___Irreversible(kcat, enz_GAPDH, _1_3_BPG, Km)
   with kcat = 264816, Km = 3.6e-05
72. (GLU) FBP: F1,6-BP [Cytosol] => F6-P [Cytosol]
   modifier: enz_FBP [Cytosol] (raises the rate)
   rate = Cytosol * _1_substrate___Irreversible(kcat, enz_FBP, F1_6_BP, Km)
   with kcat = 7488, Km = 2.1e-06
73. (TCA) ME: Malate [Mitochondria] => Pyruvate [Mitochondria]
   modifier: enz_ME2 [Mitochondria] (raises the rate)
   rate = Mitochondria * _1_substrate___Irreversible(kcat, enz_ME2, Malate_Mitochondria, Km)
   with kcat = 748440, Km = 0.00309
74. (PPP) TAL: SHL7P [Cytosol] + G3-P [Cytosol] => F6-P [Cytosol] + E-5P [Cytosol]
   modifier: enz_TAL [Cytosol] (raises the rate)
   rate = Cytosol * Ping_Pong_Bi_Bi_irreversible(kcat, enz_TAL, SHL7P, G3_P, KmB, KmA)
   with kcat = 48873.1, KmB = 0.004, KmA = 0.004
75. (GLY) GPI_R: F6-P [Cytosol] => G6-P [Cytosol]
   modifier: enz_GPI [Cytosol] (raises the rate)
   rate = Cytosol * _1_substrate___Irreversible(kcat, enz_GPI, F6_P, Km)
   with kcat = 1.0008e+07, Km = 0.00262
76. (GLY) PGK_R: 3-PG [Cytosol] + ATP_S [Cytosol] => 1,3-BPG [Cytosol] + ADP_P_PGK [Cytosol]
   modifier: enz_PGK [Cytosol] (raises the rate)
   rate = Cytosol * _1_substrate___Irreversible(kcat, enz_PGK, _3_PG, Km)
   with kcat = 2.16e+06, Km = 0.005
77. (Glutaminolysis) ASCT2_F: Glutamine [Cytosol] => Glutamine [Mitochondria]
   modifier: enz_ASCT2 [Cytosol] (raises the rate)
   rate = Cytosol * _1_substrate___Irreversible(kcat, enz_ASCT2, Glutamine_Cytosol, Km)
   with kcat = 108000, Km = 0.0004
78. (TCA) SUCL_R: Succinate [Mitochondria] + ATP_S [Mitochondria] => Succinyl-CoA [Mitochondria] + ADP_P_SUCL [Mitochondria]
   modifier: enz_SUCL [Mitochondria] (raises the rate)
   rate = Mitochondria * _1_substrate___Irreversible(kcat, enz_SUCL, Succinate, Km)
   with kcat = 255600, Km = 0.0009
79. (MAS) GOT2: OAA [Mitochondria] + Glutamate [Mitochondria] => Aspartate [Mitochondria] + a-KG [Mitochondria]
   modifier: enz_GOT2 [Mitochondria] (raises the rate)
   rate = Mitochondria * Ping_Pong_Bi_Bi_irreversible(kcat, enz_GOT2, OAA_Mitochondria, Glutamate_Mitochondria, KmB, KmA)
   with kcat = 14400, KmB = 0.00116, KmA = 7e-05
80. (GLY) PGAM_R: 2-PG [Cytosol] => 3-PG [Cytosol]
   modifier: enz_PGAM [Cytosol] (raises the rate)
   rate = Cytosol * _1_substrate___Irreversible(kcat, enz_PGAM, _2_PG, Km)
   with kcat = 1.44e+06, Km = 0.00141
81. (GLY) ENO_R: PEP [Cytosol] => 2-PG [Cytosol]
   modifier: enz_ENO1 [Cytosol] (raises the rate)
   rate = Cytosol * _1_substrate___Irreversible(kcat, enz_ENO1, PEP, Km)
   with kcat = 198000, Km = 0.000102
82. (MAS) GOT1: Aspartate [Cytosol] + a-KG [Cytosol] => OAA [Cytosol] + Glutamate [Cytosol]
   modifier: enz_GOT1 [Cytosol] (raises the rate)
   rate = Cytosol * Ping_Pong_Bi_Bi_irreversible(kcat, enz_GOT1, Aspartate_Cytosol, a_KG_Cytosol, KmB, KmA)
   with kcat = 297360, KmB = 0.0001, KmA = 0.0025
83. (TCA) FH_R: Malate [Mitochondria] => Fumarate [Mitochondria]
   modifier: enz_FH [Mitochondria] (raises the rate)
   rate = Mitochondria * _1_substrate___Irreversible(kcat, enz_FH, Malate_Mitochondria, Km)
   with kcat = 1.044e+06, Km = 0.005
84. (TCA) SDH_R: Fumarate [Mitochondria] + FADH2_S [Mitochondria] => Succinate [Mitochondria] + FAD_P_SDH [Mitochondria]
   modifier: enz_SDH [Mitochondria] (raises the rate)
   rate = Cytosol * _1_substrate___Irreversible(kcat, enz_SDH, Fumarate, Km)
   with kcat = 2.3688e+06, Km = 4.3e-05
85. (MAS) MDH1: OAA [Cytosol] + NADH_S [Cytosol] => Malate [Cytosol] + NAD_P_MDH1 [Cytosol]
   modifier: enz_MDH1 [Cytosol] (raises the rate)
   rate = Cytosol * _1_substrate___Irreversible(kcat, enz_MDH1, OAA_Cytosol, Km)
   with kcat = 446.4, Km = 0.0044
86. (MAS) M-aKG Transport: Malate [Cytosol] + a-KG [Mitochondria] => Malate [Mitochondria] + a-KG [Cytosol]
   modifier: enz_SLC25A11 [Intermembrane] (raises the rate)
   rate = Cytosol * Ping_Pong_Bi_Bi_irreversible(kcat, enz_SLC25A11, Malate_Cytosol, a_KG_Mitochondria, KmB, KmA)
   with kcat = 108000, KmB = 0.0005, KmA = 0.0005
87. (MAS) A-G Transport: Aspartate [Mitochondria] + Glutamate [Cytosol] => Aspartate [Cytosol] + Glutamate [Mitochondria]
   modifier: enz_SLC1A3 [Intermembrane] (raises the rate)
   rate = Mitochondria * Ping_Pong_Bi_Bi_irreversible(kcat, enz_SLC1A3, Aspartate_Mitochondria, Glutamate_Cytosol, KmB, KmA)
   with kcat = 108000, KmB = 0.0005, KmA = 0.0005
88. (Glutaminolysis) GLS_F: Glutamine [Mitochondria] => Glutamate [Mitochondria]
   modifier: enz_GLS [Cytosol] (raises the rate)
   rate = Cytosol * _1_substrate___Irreversible(kcat, enz_GLS, Glutamine_Mitochondria, Km)
   with kcat = 72000, Km = 0.0004
89. (Glutaminolysis) GLS_R: Glutamate [Mitochondria] => Glutamine [Mitochondria]
   modifier: enz_GLS [Cytosol] (raises the rate)
   rate = Cytosol * _1_substrate___Irreversible(kcat, enz_GLS, Glutamate_Mitochondria, Km)
   with kcat = 72000, Km = 0.0004
90. (Glutaminolysis) GLUD_R: a-KG [Mitochondria] + NADH_S [Mitochondria] => Glutamate [Mitochondria] + NAD_P_GLUD [Mitochondria]
   modifier: enz_GLUD [Intermembrane] (raises the rate)
   rate = Mitochondria * _1_substrate___Irreversible(kcat, enz_GLUD, a_KG_Mitochondria, Km)
   with kcat = 374400, Km = 0.00674
91. (Glutaminolysis) GLUD_F: Glutamate [Mitochondria] + NAD_S [Mitochondria] => a-KG [Mitochondria] + NADH_P_GLUD [Mitochondria]
   modifier: enz_GLUD [Intermembrane] (raises the rate)
   rate = Mitochondria * Ping_Pong_Bi_Bi_irreversible(kcat, enz_GLUD, Glutamate_Mitochondria, NAD_S_Mitochondria, KmB, KmA)
   with kcat = 2.34e+11, KmB = 1, KmA = 3000
92. (OXPHOS) II-IV: 6 H [Mitochondria] + FADH2_S_OXPHOS [Mitochondria] => 6 H [Intermembrane] + FAD_P_OXPHOS [Mitochondria]
   modifier: enz_ComplexII [Mitochondria]
   rate = Mitochondria * _1_substrate___Irreversible__oxphos(kcat, enz_ComplexII, FADH2_S_OXPHOS, Km, H_Mitochondria, Km2)
   with kcat = 700, Km = 4.3e-05, Km2 = 1e-08
93. (OXPHOS) H pool: (nothing) => H [Mitochondria]
   rate = Mitochondria * Pool_reaction(Vf, H_Mitochondria, Vr)
   with Vf = 1, Vr = 1000
94. (Glutaminolysis) ME: Malate [Cytosol] => Pyruvate [Cytosol]
   modifier: enz_ME1 [Mitochondria] (raises the rate)
   rate = Mitochondria * _1_substrate___Irreversible(kcat, enz_ME1, Malate_Cytosol, Km)
   with kcat = 748440, Km = 0.00309
95. (TCA) PC: Pyruvate [Mitochondria] + ATP_S [Mitochondria] => OAA [Mitochondria] + ADP_P_PC [Mitochondria]
   modifier: enz_PC [Mitochondria] (raises the rate)
   rate = Mitochondria * _1_substrate___Irreversible(kcat, enz_PC, Pyruvate_Mitochondria, Km)
   with kcat = 214200, Km = 0.0005
96. (GLY) GLUT_R: Glucose [Cytosol] => Glucose [Extracellular]
   modifier: enz_GLUT [Cytosol] (raises the rate)
   rate = Cytosol * _1_substrate___Irreversible(kcat, enz_GLUT, Glucose_Cytosol, Km)
   with kcat = 543600, Km = 0.002

This is Baker(2022) - Immunometabolic Model (BioModels MODEL2211070001).



Novel computational modeling of bioenergetic mechanisms that modulate CD4+ T cell effector and regulatory functions
ABSTRACT
We built a novel computational model of complex mechanisms at the intersection of immunity and metabolism that regulate CD4+ T cell effector and regulatory functions by using coupled ordinary differential equations. The model provides an improved understanding of how CD4+ T cells are shaping the immune response during C. difficile infection (CDI), and how they may be targeted pharmacologically to produce a more robust regulatory response, which is associated with improved disease outcomes during CDI and other diseases. LANCL2 activation during CDI decreased the effector response, increased regulatory response, and modulated metabolism to be more aligned with regulatory phenotypes. Interestingly, LANCL2 activation provided greater immune and metabolic modulation compared to the addition of exogenous IL-2. Additionally, we identified gluconeogenesis via PEPCK-M as potentially responsible for increased immunosuppressive behavior in Treg cells. The model can perturb immune signaling and metabolism within a CD4+ T cell and obtain clinically relevant results that help identify novel drug targets and pathways that can be altered for therapeutic effects. (part 2 of 3)